Drug: Solengepras (USAN)
KEGG drug D12980

Properties
* Formula: C24H29F2N5O3
* Exact mass: 473.2238
* Mol weight: 473.52

Efficacy
* Antiparkinsonian, GPR6 inverse agonist

Targets
* GPR6

Classification
* Target-based classification of drugs > G Protein-coupled receptors > Rhodopsin family > Orphan GPCR > GPR6

Comment
* Treatment of Parkinson's disease

Cross-references
* CAS: 2254706-21-1
* PubChem: 504099496
